Kinetic measurements of one enzymatic reaction
Enterococcus faecalis: Acyltransferases (EC 2.3.1), aacA-aphD (P0A0C2). Source: Prodigious substrate specificity of AAC(6')-APH(2''), an aminoglycoside antibiotic resistance determinant in enterococci and staphylococci (PMID 10021417).
  forward direction; rate law Michaelis-Menten; recombinant; pH 7; Km(Neomycin B) 4.2e-06 ± 8e-07 M, concentration(Acetyl-CoA) 0.0001 M, concentration(unknown compound) 0.0008 mg/ml, kcat 1.53 ± 0.09 s^-1, kcat/Km(Neomycin B) 3.64e+05 M^-1 s^-1

Reaction: Acetyl-CoA + Neomycin B <-> Coenzyme A + N6'-Acetylneomycin B (SABIO-RK)
MetaNetX Reaction: MNXR130334